# Guanylyl cyclase-activating protein 2 (gene GUCA1B, UniProt Q9UMX6, HMDBP07723, locus 6p21.1); also called GCAP 2, Guanylate cyclase activator 1B

Organism: Homo sapiens
Location: Cell membrane
General function: Involved in calcium ion binding
Specific function: Stimulates guanylyl cyclase 1 (GC1) and GC2 when free calcium ions concentration is low, and GC1 and GC2 when free calcium ions concentration is elevated. This Ca(2+)-sensitive regulation of GC is a key event in recovery of the dark state of rod photoreceptors following light exposure

## Associated metabolites
Calcium

## Gene Ontology
Function: cation binding; ion binding; metal ion binding; binding; calcium ion binding

## References
PMID 14574404, PMID 9119368, PMID 10507726